Compound: 5,7-Dibromo-L-tryptophan
KEGG compound C23194

Properties
  Formula: C11H10Br2N2O2
  Exact mass: 359.9109
  Mol weight: 362.02

Pathways
  Biosynthesis of various other secondary metabolites (map00997)
  Metabolic pathways (map01100)
  Biosynthesis of secondary metabolites (map01110)

Modules
  Aetokthonotoxin biosynthesis, tryptophan => aetokthonotoxin (M01073)

Cross-references
  PubChem: 530846641
